MNXR121426: noroxomaritidine synthase

Reaction: (10bS,4aR)-noroxomaritidine (MNXM162596) + an oxidized flavin (MNXM729100) + 2 H2O (WATER) = 4'-O-methylnorbelladine (MNXM4996) + a reduced flavin (MNXM728238) + O2 (MNXM735438)
Not balanced or not checked.
EC numbers: 1.14.19.50 (noroxomaritidine synthase)

The same reaction in each source database:
- MetaCyc RXN-18127: 4'-O-methylnorbelladine + dioxygen + a reduced [NADPH-hemoprotein reductase] => (4aR,10bS)-noroxomaritidine + 2 H2O + an oxidized [NADPH-hemoprotein reductase]
